PID1 alters the antilipolytic action of insulin and increases lipolysis via inhibition of AKT/PKA pathway activation
PID1 alters the antilipolytic action of insulin and increases lipolysis via inhibition of AKT/PKA pathway activation. Chunyan Yin, et al. PLoS One. 2019;14(4):e0214606. PMC6467375, F5

(a)Insulin inhibits isoproterenol-induced lipolysis by increasing PDE3B expression via AKT. The elevation of PDE3B catalyzes the hydrolysis of cAMP, which reduces the cellular level of cAMP. The lowering of cAMP further dephosphorylates PKA and thereby results in a decrease in hormone-sensitive lipase (HSL) and lipolysis. (b)PID1 promotes lipolysis and induces a noticeable inhibition of the phosphorylationof AKT and PDE3B expression, which further increases cAMP levels and the phosphorylation of PKA and HSL, leading to increased lipolysis.

Automatic matches of the figure's words to Homo sapiens gene names (unchecked): PDE3B, TG, FEA
